# DNAJB14-HSPA1-HSPH8-SGTA complex

Organism: Homo sapiens
Source: CORUM
Cell line: HEK293T cell
Purification: affinity chromatography technology; anti bait coimmunoprecipitation
Reference: PMID 26244546

This complex functions as disaggregation machinery in the ER-associated degradation (ERAD) pathway, that involves translocation of a misfolded proteins across the ER membrane to the cytosol. In addition, this complex plays an important role in the SV40 infection process by driving the membrane translocation of the virus. SV40 interacts with Hsp105 to cross the ER membrane and reach the cytosol. (PMID:26244546)

Subunits (4):
- DNAJB14 (DnaJ heat shock protein family (Hsp40) member B14): DnaJ homolog subfamily B member 14
- HSPA8 (heat shock protein family A (Hsp70) member 8): Heat shock cognate 71 kDa protein
- HSPH1 (heat shock protein family H (Hsp110) member 1): Heat shock protein 105 kDa
- SGTA (small glutamine rich tetratricopeptide repeat co-chaperone alpha): Small glutamine-rich tetratricopeptide repeat-containing protein alpha

Synonyms: DNAJB14-HSPA8-HSPH1-SGTA complex; DNAJB14-HSC70-HSP105-SGTA complex
Functions: modulation by virus of host process; protein catabolic process; ERAD pathway; innate immune response; symbiont entry into host cell; endoplasmic reticulum to cytosol transport
